TAFA2
Organism: Homo sapiens
Identifier: Q8N3H0
Protein name: Chemokine-like protein TAFA-2

Regulation collected from pathway and interaction resources:
- FOXP3 (Forkhead box protein P3) regulates transcription of TAFA2 [HTRIdb; PMID 20554955]

Intercellular roles and location: ecm, extracellular, intracellular, ligand